Reactions and enzymes of one metabolic pathway
- N-(2-amino-2-carboxyethyl)-L-glutamate synthase (EC 2.5.1.140): O-phospho-L-serine + L-glutamate = N-[(2S)-2-amino-2-carboxyethyl]-L-glutamate + phosphate
   note: natural substrates
   ids: MetaCyc RXN-18395; BRENDA BR52061
- L-serine kinase (ATP) (EC 2.7.1.225): ATP + L-serine = ADP + O-phospho-L-serine
   note: natural substrates
   ids: MetaCyc RXN-19819; SABIO-RK 16166; BRENDA BR52693
- L-2,3-diaminopropanoate-citrate ligase (EC 6.3.2.54): ATP + L-2,3-diaminopropanoate + citrate = AMP + diphosphate + 2-[(L-alanin-3-ylcarbamoyl)methyl]-2-hydroxybutanedioate
   note: natural substrates
   ids: MetaCyc RXN-19820; BRENDA BR52706
- N-[(2S)-2-amino-2-carboxyethyl]-L-glutamate dehydrogenase (EC 1.5.1.51): N-[(2S)-2-amino-2-carboxyethyl]-L-glutamate + NAD+ + H2O = 2-oxoglutarate + L-2,3-diaminopropanoate + NADH + H+
   note: natural substrates
   ids: MetaCyc RXN-18393; BRENDA BR51928
- 2-[(L-alanin-3-ylcarbamoyl)methyl]-2-hydroxybutanedioate decarboxylase (EC 4.1.1.117): 2-[(L-alanin-3-ylcarbamoyl)methyl]-2-hydroxybutanedioate = 2-[(2-aminoethylcarbamoyl)methyl]-2-hydroxybutanedioate + CO2
   note: natural substrates
   ids: MetaCyc RXN-19821; BRENDA BR52701
- 2-[(L-alanin-3-ylcarbamoyl)methyl]-3-(2-aminoethylcarbamoyl)-2-hydroxypropanoate synthase (EC 6.3.2.55); staphyloferrin B synthase (EC 6.3.2.56): ATP + 2-[(L-alanin-3-ylcarbamoyl)methyl]-3-(2-aminoethylcarbamoyl)-2-hydroxypropanoate + 2-oxoglutarate = AMP + diphosphate + staphyloferrin B
   note: natural substrates
   ids: MetaCyc RXN-19823; BRENDA BR52707
- 2-[(L-alanin-3-ylcarbamoyl)methyl]-3-(2-aminoethylcarbamoyl)-2-hydroxypropanoate synthase (EC 6.3.2.55): ATP + 2-[(2-aminoethylcarbamoyl)methyl]-2-hydroxybutanedioate + L-2,3-diaminopropanoate = AMP + diphosphate + 2-[(L-alanin-3-ylcarbamoyl)methyl]-3-(2-aminoethylcarbamoyl)-2-hydroxypropanoate
   note: natural substrates
   ids: MetaCyc RXN-19822; BRENDA BS446108
Gene names in square brackets are Swiss-Prot proteins with that EC number.

Pathway: staphyloferrin B biosynthesis (MetaCyc pathway; reactions matched in BKMS-react)